Reaction: Globoside (homo sapiens) (MNXM1104520) [side 1] = Globoside (homo sapiens) (MNXM1104520) [side 2]
Mass and charge balanced. Transport between compartments.
Compounds:
- Globoside (homo sapiens) (MNXM1104520; biggM:gbside_hs), C45H79N2O23*, charge 0, SMILES [*]C(=O)N[C@@H](CO[C@@H]1O[C@H](CO)[C@@H](O[C@@H]2O[C@H](CO)[C@H](O[C@H]3O[C@H](CO)[C@H](O)[C@H](O[C@@H]4O[C@H](CO)[C@H](O)[C@H](O)[C@H]4NC(C)=O)[C@H]3O)[C@H](O)[C@H]2O)[C@H](O)[C@H]1O)[C@H](O)/C=C/CCCCCCCCCCCCC

The same reaction in each source database:
- BiGG: Globoside (homo sapiens) [model boundary] = Globoside (homo sapiens) [extracellular]
- BiGG: Globoside (homo sapiens) [extracellular] = Globoside (homo sapiens) [cytosol]
- BiGG: Globoside (homo sapiens) [lysosome] = Globoside (homo sapiens) [cytosol]

Names: Globoside (homo sapiens) exchange; Globoside transport; Globoside intracellular transport

Source identifiers: BiGG EX_gbside_hs_e, BiGG GBSIDEte, BiGG GBSIDEtl
MetaNetX MNXR100058
